Relations of Homo sapiens LINC00504 in Comparative Toxicogenomics Database, through Pathway Commons

LINC00504 is affected by 2-palmitoylglycerol [PMID 37199045]; aflatoxin B1 [PMID 30157460]; aflatoxin M1 [PMID 30928695]; diuron [PMID 35967413].